XCL1: pathway-derived functional interactions
Reactome functional interaction network. Organism: Homo sapiens.

- XCL1 is acted on by [catalysis, shared input] CYSLTR1, CYSLTR2.
- XCL1 is acted on by [expression control] EP300.
- XCL1 is functionally linked, without direction, to [same complex, shared input] GNA11, GNA14, GNA15, GNAQ, GNB1, GNG2, XCR1.